Candidate Homo sapiens genes, from OCR of the figure and alias matching: MTOR, PTEN, CTNNB1

Caption: The PI3K/PTEN/Akt/mTORC1 pathway is regulated by Ras (indicated in green ovals), as well as various upstream growth factor receptors (indicated in purple) and PTEN indicated in a black rectangle. Sites where various small molecule inhibitors suppress this pathway are indicated by red octagons. The downstream transcription factors regulated by this pathway are indicated in yellow diamond shaped outlines. The Ras/Raf/MEK/ERK pathway also interacts with key proteins involved in protein translation (indicated in green ovals). The two pathways aid in the assembly of the protein translation complex (indicated in purple ovals) responsible for the translation of “weak” mRNAs (indicated in a red line folding over on itself) important in the prevention of apoptosis. Other key proteins inactivated by PI3K/PTEN/Akt/mTORC1 pathway (e.g., TSC, PTEN, beta-catenin, Foxo and 4E-BP1 are indicated by black ovals, diamonds and rectangles. Red arrows indicate activating events in pathways. Blocked black arrows indicating inactivating events in pathways. GF = growth factor, GFR = growth factor receptor.
Paper: Deregulation of the EGFR/PI3K/PTEN/Akt/mTORC1 pathway in breast cancer: possibilities for therapeutic intervention. Nicole M. Davis, et al. Oncotarget. 2014 Jul;5(13):4603-4650. PMC4148087, F5
Pathway figure: Deregulation of the EGFR/PI3K/PTEN/Akt/mTORC1 pathway in breast cancer: possibilities for therapeutic intervention
